MINK1 (Homo sapiens): relations recorded in Comparative Toxicogenomics Database
This database curates links between chemicals and genes. Its gene-to-gene pairs are inferred by rule, often only because both genes are linked to the same chemical, so the cited papers may not show a direct effect.

MINK1 has its state changed by AQP7 [PMID 11972053, 32406909]; AQP9 [PMID 11972053, 19341753, 32406909]; AS3MT [PMID 28537708, 32406909]; CTSL [PMID 23968587, 32406909]; GSTO1 [PMID 16930657, 32406909]; PNP [PMID 12928150, 19248796, 32406909]; SLCO1B1 [PMID 16479312, 32406909].
MINK1 is affected by 1-chloro-2,4-dinitrobenzene; CGP 52608 [PMID 28238834]; FR900359 [PMID 37730182]; Lactic Acid [PMID 30851411]; Selenium [PMID 19244175]; all-trans-retinoic acid [PMID 33167477]; arsenite(3-) [PMID 32406909]; benzo[a]pyrene diol epoxide I [PMID 20018196]; bisphenol A [PMID 31601247]; cadmium atom [PMID 24376830]; caffeine [PMID 35688186]; cisplatin [PMID 21858171, 27392435, 27594783]; coumarin [PMID 35688186]; dicrotophos [PMID 28302478]; doxorubicin [PMID 29803840]; gold molecular entity [PMID 34973136]; ivermectin [PMID 32959892]; lipopolysaccharide [PMID 34529319]; methylmercury chloride [PMID 28001369]; paracetamol [PMID 21420995]; piroxicam [PMID 21858171]; silicon dioxide [PMID 25895662]; sunitinib [PMID 31533062]; titanium dioxide [PMID 34973136]; valproic acid [PMID 29154799].
MINK1 is affected by zoledronic acid [PMID 20977926].
MINK1 is in a complex with G3BP1; RORA.